One subsystem of iECSF_1327, a genome-scale metabolic model of Escherichia coli SE15: 18 reactions and 4 genes.

1. Deoxyribose transport via diffusion extracellular to periplasm
   Deoxyribose [extracellular space] <=> Deoxyribose [periplasm]
   Genes: ECSF_0244 or ECSF_1329 or ECSF_2097

2. 3 Phospho D glycerate transport via diffusion extracellular to periplasm
   3-Phospho-D-glycerate [extracellular space] <=> 3-Phospho-D-glycerate [periplasm]
   Genes: ECSF_0244 or ECSF_1329 or ECSF_2097

3. Salmochelin SX via diffusion extracellular to periplasm
   Salmochelin-SX [extracellular space] <=> Salmochelin-SX [periplasm]
   Genes: ECSF_0244 or ECSF_1329 or ECSF_2097

4. Oxaloacetate transport via diffusion extracellular to periplasm, EC 5.3.2.2
   Oxaloacetate [extracellular space] <=> Oxaloacetate [periplasm]
   Genes: ECSF_1329 or ECSF_0244 or ECSF_2097

5. Tetrathionate transport via diffusion extracellular to periplasm
   Tetrathionate [extracellular space] <=> Tetrathionate [periplasm]
   Genes: ECSF_0244 or ECSF_1329 or ECSF_2097

6. Citrate transport via diffusion extracellular to periplasm
   Isocitrate [extracellular space] <=> Isocitrate [periplasm]
   Genes: ECSF_0244 or ECSF_1329 or ECSF_2097

7. D Tagatose transport via diffusion extracellular to periplasm
   D-Tagatose [extracellular space] <=> D-Tagatose [periplasm]
   Genes: ECSF_0244 or ECSF_1329 or ECSF_2097

8. Cisaconitat transport via diffusion extracellular to periplasm
   Cis-Aconitate [extracellular space] <=> Cis-Aconitate [periplasm]
   Genes: ECSF_0244 or ECSF_1329 or ECSF_2097

9. L cystine transport via diffusion extracellular to periplasm
   L Cystine [extracellular space] <=> L Cystine [periplasm]
   Genes: ECSF_0244 or ECSF_1329 or ECSF_2097

10. Aminoimidazole riboside transport via diffusion extracellular to periplasm
   Aminoimidazole-riboside [extracellular space] <=> Aminoimidazole-riboside [periplasm]
   Genes: ECSF_0244 or ECSF_1329 or ECSF_2097

11. AEP transport via diffusion extracellular to periplasm
   2-Aminoethylphosphonate [extracellular space] <=> 2-Aminoethylphosphonate [periplasm]
   Genes: ECSF_0244 or ECSF_1329 or ECSF_2097

12. D Glycerate 2 phosphate transport via diffusion extracellular to periplasm
   D-Glycerate 2-phosphate [extracellular space] <=> D-Glycerate 2-phosphate [periplasm]
   Genes: ECSF_0244 or ECSF_1329 or ECSF_2097

13. Formamide transport via diffusion extracellular to periplasm
   Formamide [extracellular space] <=> Formamide [periplasm]
   Genes: ECSF_0244 or ECSF_1329 or ECSF_2097

14. Cellobiose transport transport via diffusion extracellular to periplasm
   Cellobiose [extracellular space] <=> Cellobiose [periplasm]
   Genes: ECSF_0244 or ECSF_0850 or ECSF_1329 or ECSF_2097

15. Raffinose transport transport via diffusion extracellular to periplasm
   Raffinose [extracellular space] <=> Raffinose [periplasm]
   Genes: ECSF_0244 or ECSF_0850 or ECSF_1329 or ECSF_2097

16. 3 hydroxyphenylacetic acid transport via diffusion extracellular to periplasm
   3 Hydroxyphenylacetic acid [extracellular space] <=> 3 Hydroxyphenylacetic acid [periplasm]
   Genes: ECSF_0244 or ECSF_0850 or ECSF_1329 or ECSF_2097

17. D Galactosamine transport transport via diffusion extracellular to periplasm
   D Galactosamine [extracellular space] <=> D Galactosamine [periplasm]
   Genes: ECSF_0244 or ECSF_0850 or ECSF_1329 or ECSF_2097

18. Salicin transport transport via diffusion extracellular to periplasm
   Salicin [extracellular space] <=> Salicin [periplasm]
   Genes: ECSF_0244 or ECSF_0850 or ECSF_1329 or ECSF_2097

Subsystem: Transport Outer Membrane Porin